# Isofraxidin
KEGG compound C17480
Also called: 7-Hydroxy-6,8-dimethoxy-2H-1-benzopyran-2-one

## Properties
- Formula: C11H10O5
- Exact mass: 222.0528
- Mol weight: 222.19

## Cross-references
- CAS: 486-21-5
- PubChem: 96023828
- ChEBI: 81121
- KNApSAcK: C00030527
- NIKKAJI: J292.917A
